Target: CHCHD2P9
Organism: Homo sapiens
Identifier: Q5T1J5
Protein name: Putative coiled-coil-helix-coiled-coil-helix domain-containing protein CHCHD2P9, mitochondrial

Regulation collected from pathway and interaction resources:
1. AR (Androgen receptor) regulates transcription of CHCHD2P9 [HTRIdb; PMID 20610535]

Intercellular roles and location: intracellular